FCN3
Organism: Homo sapiens
Identifier: O75636
Protein name: Ficolin-3

Regulation collected from pathway and interaction resources:
AR (Androgen receptor) regulates transcription of FCN3 [HTRIdb; PMID 20610535]
Binding partners, no direction known: FCN2 [HINT, IntAct; PMID 23785123, 32094208]; FCN3 [BioGRID, HINT, HPRD, Lit-BM-17; PMID 1859827, 17215869, 9694814]; PTX3 [HINT, InnateDB; PMID 19632990, 21490156]

Intercellular roles and location: ecm, extracellular, receptor, secreted